Organism: Mus musculus

Receptors in cell-cell communication lists:
1. Pth1r (Parathyroid hormone/parathyroid hormone-related peptide receptor): listed by Cain 2020, Ding 2016, Yuzwa 2016
2. Pth2r (Parathyroid hormone 2 receptor): listed by Cain 2020, Yuzwa 2016

Ligand: Ptrh1
Protein name: Probable peptidyl-tRNA hydrolase